fumiquinazoline D biosynthesis (MetaCyc pathway; reactions matched in BKMS-react)

-  (EC 6.3.2): Anthranilate + L-Tryptophan + L-Alanine + 3 ATP <=> Fumiquinazoline F + 3 AMP + 3 Diphosphate + H2O
   note: natural substrates
   ids: MetaCyc RXN-15746
-  (EC 6.3.2): Fumiquinazoline F-indoline-2',3'-diol + L-Alanine + ATP <=> Fumiquinazoline A + AMP + Diphosphate + H2O
   note: natural substrates
   ids: MetaCyc RXN-15748
-  (EC 1.5.3): Fumiquinazoline A + Oxygen <=> Fumiquinazoline C + Hydrogen peroxide
   note: natural substrates
   ids: MetaCyc RXN-15749
-  (EC 1.14.14): fumiquinazoline F + reduced [NADPH-hemoprotein reductase] + dioxygen = fumiquinazoline F-indoline-2,3'-diol + oxidized [NADPH-hemoprotein reductase] + H2O
   note: natural substrates, generic, protein
   ids: MetaCyc RXN-15747
-  (EC SPONTANEOUS): Fumiquinazoline C <=> Fumiquinazoline D
   note: natural substrates
   ids: MetaCyc RXN-15750
Gene names in square brackets are Swiss-Prot proteins with that EC number.